Curated chemical-gene interactions, Comparative Toxicogenomics Database
Organism: Canis lupus familiaris

Effects on cell and tissue processes:
- the compound inhibits the reaction [Isoproterenol affects regulation of blood pressure], in Cardiovascular System (PMID 1093960)
- the compound inhibits the reaction [Isoproterenol affects regulation of heart rate], in Cardiovascular System (PMID 1093960)
- the compound inhibits the reaction [Isoproterenol results in increased regulation of heart rate], in Heart (PMID 1093960)
- the compound results in increased regulation of heart rate, in Heart (PMID 1093960)

Compound: Carteolol (MeSH D002354)
